Kinetic measurements of one enzymatic reaction
Tinca tinca: guanidinobutyrase (EC 3.5.3.7). Source: An arginine regulated gamma-guanidobutyrate ureahydrolase from tench liver (Tinca tinca L.) (PMID 1380333).
  forward direction; tissue liver; rate law Michaelis-Menten; pH 9.5, 30 °C; Km(3-Guanidinopropanoate) 0.45 M, Vmax 1.75e-05 mol s^-1 g^-1, concentration(3-Guanidinopropanoate) 0.008 to 0.25 M

Reaction: H2O + 3-Guanidinopropanoate <-> Urea + beta-Alanine (SABIO-RK)
KEGG Reaction: R00913
MetaNetX Reaction: MNXR106746
Rhea Reaction: 16030
MetaCyc Reaction: GUANIDINOPROPIONASE-RXN